Terpin hydrate Drug Metabolism (SMP0130596, PW132264)

Organism: Homo sapiens
Category: Metabolic

Description:
Terpin hydrate is a drug that is not metabolized by the human body as determined by current research and biotransformer analysis. Terpin hydrate passes through the liver and is then excreted from the body mainly through the kidney.

Proteins:
Solute carrier organic anion transporter family member 1B1 (SLCO1B1, Q9Y6L6)

Compounds and other labels in the diagram:
Liver

References:
PMID 29126136, PMID 10358072, PMID 10601278, PMID 10644574